Category: melanin concentrating hormone 7tm a
Organism: Homo sapiens
Source: HPMR, functional category of intercellular communication
Parent category: receptor

Members (4):
- GPR141, GPR82, MCHR1, MCHR2